Ganglioside Ac-O-9-GT1b(d18:1(4E))

SwissLipids class SLM:000758595.
Synonyms: N-acetyl-alpha-neuraminosyl-(2->3)-beta-D-galactosyl-(1->3)-N-acetyl-beta-galactosaminyl-(1->4)-[alpha-N-acetyl-9-O-acetylneuraminosyl-(2->8)-N-acetyl-alpha-neuraminosyl-(2->3)]-beta-D-galactosyl-(1->4)-beta-D-glucosyl-(1<->1')-ceramide(d18:1(4E))(3-)
Parent class: N-acetyl-alpha-neuraminosyl-(2->3)-beta-D-galactosyl-(1->3)-N-acetyl-beta-galactosaminyl-(1->4)-[alpha-N-acetyl-9-O-acetylneuraminosyl-(2->8)-N-acetyl-alpha-neuraminosyl-(2->3)]-beta-D-galactosyl-(1->4)-beta-D-glucosyl-(11')-ceramide(3-)
Formula: C80H129N5O48R
SMILES: [C@@]1(O[C@H]2[C@H]([C@H](O[C@H]([C@@H]2O)O[C@@H]3[C@H](O[C@@H](OC[C@@H]([C@@H](/C=C/CCCCCCCCCCCCC)O)NC(=O)*)[C@@H]([C@H]3O)O)CO)CO)O[C@H]4[C@@H]([C@H]([C@@H](O)[C@H](O4)CO)O[C@@H]5O[C@@H]([C@@H]([C@@H]([C@H]5O)O[C@]6(O[C@]([C@@H]([C@H](C6)O)NC(C)=O)([C@@H]([C@@H](CO)O)O)[H])C([O-])=O)O)CO)NC(C)=O)(O[C@]([C@H](NC(=O)C)[C@H](C1)O)([C@@H]([C@H](O[C@]7(O[C@]([C@@H]([C@H](C7)O)NC(C)=O)([C@@H]([C@@H](COC(=O)C)O)O)[H])C([O-])=O)CO)O)[H])C([O-])=O
ChEBI: CHEBI:142334
Lipid structures in the class: 85